RHEA:34187: 2-hydroxy-6-oxonona-2,4-dienedioate hydrolase

Enzyme classification: EC 3.7.1.14, 2-hydroxy-6-oxonona-2,4-dienedioate hydrolase
Equation: (2Z,4E)-2-hydroxy-6-oxonona-2,4-dienedioate + H2O = (2Z)-2-hydroxypenta-2,4-dienoate + succinate + H(+)
Left side:
- (2Z,4E)-2-hydroxy-6-oxonona-2,4-dienedioate [(2Z,4E)-2-hydroxy-6-oxonona-2,4-dienedioate(2−)]: CHEBI:66887; formula C9H8O6, charge -2; SMILES O=C([O-])CCC(=O)/C=C/C=C(\O)C(=O)[O-]
- H2O [water]: CHEBI:15377; formula H2O, charge 0; SMILES O
Right side:
- (2Z)-2-hydroxypenta-2,4-dienoate: CHEBI:67152; formula C5H5O3, charge -1; SMILES C=C/C=C(\O)C(=O)[O-]
- succinate [succinate(2−)]: CHEBI:30031; formula C4H4O4, charge -2; SMILES O=C([O-])CCC(=O)[O-]
- H(+) [hydron]: CHEBI:15378; formula H, charge 1; SMILES [H+]
Reaction SMILES (left to right): O=C([O-])CCC(=O)/C=C/C=C(\O)C(=O)[O-].[H]O[H]>>C=C/C=C(\O)C(=O)[O-].O=C([O-])CCC(=O)[O-].[H+]
Status: approved, chemically balanced.
Gene Ontology function: GO:0018771 2-hydroxy-6-oxonona-2,4-dienedioate hydrolase activity
Cross-references: EcoCyc MHPCHYDROL-RXN; MetaCyc MHPCHYDROL-RXN; KEGG R02603
Comment: Published in: "Chemistry of extradiol aromatic ring cleavage: isolation of a stable dienol ring fission intermediate and stereochemistry of its enzymatic hydrolytic clevage." Lam, W. W. Y and Bugg, T. D. H. J. Chem. Soc., Chem. Commun. 10 (1994) 1163–1164.

Enzymes curated in Swiss-Prot (22 proteins, 20 organisms):
- Escherichia coli (strain K12): mhpC, 2-hydroxy-6-oxononadienedioate/2-hydroxy-6-oxononatrienedioate hydrolase (P77044; experimental; PMID:15663941)
- Burkholderia vietnamiensis (strain G4 / LMG 22486) (Burkholderia cepacia (strain R1808)): mhpC, 2-hydroxy-6-oxononadienedioate/2-hydroxy-6-oxononatrienedioate hydrolase (A4JPX5; by sequence model)
- Comamonas testosteroni (Pseudomonas testosteroni): mhpC, 2-hydroxy-6-oxononadienedioate/2-hydroxy-6-oxononatrienedioate hydrolase (Q8KZP5)
- Cupriavidus pinatubonensis (strain JMP 134 / LMG 1197) (Cupriavidus necator (strain JMP 134)): mhpC, 2-hydroxy-6-oxononadienedioate/2-hydroxy-6-oxononatrienedioate hydrolase (Q476M7; by sequence model)
- Dechloromonas aromatica (strain RCB): mhpC2, 2-hydroxy-6-oxononadienedioate/2-hydroxy-6-oxononatrienedioate hydrolase 2 (Q47GC1; by sequence model); mhpC1, 2-hydroxy-6-oxononadienedioate/2-hydroxy-6-oxononatrienedioate hydrolase 1 (Q47HL4; by sequence model)
- Escherichia coli (strain 55989 / EAEC): mhpC, 2-hydroxy-6-oxononadienedioate/2-hydroxy-6-oxononatrienedioate hydrolase (B7L505; by sequence model)
- Escherichia coli (strain K12 / DH10B): mhpC, 2-hydroxy-6-oxononadienedioate/2-hydroxy-6-oxononatrienedioate hydrolase (B1XBJ6; by sequence model)
- Escherichia coli (strain SE11): mhpC, 2-hydroxy-6-oxononadienedioate/2-hydroxy-6-oxononatrienedioate hydrolase (B6HZX5; by sequence model)
- Escherichia coli O139:H28 (strain E24377A / ETEC): mhpC, 2-hydroxy-6-oxononadienedioate/2-hydroxy-6-oxononatrienedioate hydrolase (A7ZI96; by sequence model)
- Escherichia coli O157:H7: mhpC, 2-hydroxy-6-oxononadienedioate/2-hydroxy-6-oxononatrienedioate hydrolase (Q8X5K0; by sequence model)
- Escherichia coli O17:K52:H18 (strain UMN026 / ExPEC): mhpC, 2-hydroxy-6-oxononadienedioate/2-hydroxy-6-oxononatrienedioate hydrolase (B7N8Q6; by sequence model)
- Escherichia coli O7:K1 (strain IAI39 / ExPEC): mhpC, 2-hydroxy-6-oxononadienedioate/2-hydroxy-6-oxononatrienedioate hydrolase (B7NK06; by sequence model)
- Escherichia coli O8 (strain IAI1): mhpC, 2-hydroxy-6-oxononadienedioate/2-hydroxy-6-oxononatrienedioate hydrolase (B7M2Z7; by sequence model)
- Escherichia coli O81 (strain ED1a): mhpC, 2-hydroxy-6-oxononadienedioate/2-hydroxy-6-oxononatrienedioate hydrolase (B7MPB6; by sequence model)
- Escherichia coli O9:H4 (strain HS): mhpC, 2-hydroxy-6-oxononadienedioate/2-hydroxy-6-oxononatrienedioate hydrolase (A7ZWZ6; by sequence model)
- Klebsiella pneumoniae subsp. pneumoniae (strain ATCC 700721 / MGH 78578): mhpC, 2-hydroxy-6-oxononadienedioate/2-hydroxy-6-oxononatrienedioate hydrolase (A6TAC7; by sequence model)
- Paraburkholderia phymatum (strain DSM 17167 / CIP 108236 / LMG 21445 / STM815) (Burkholderia phymatum): mhpC, 2-hydroxy-6-oxononadienedioate/2-hydroxy-6-oxononatrienedioate hydrolase (B2JQW2; by sequence model)
- Paraburkholderia xenovorans (strain LB400): mhpC, 2-hydroxy-6-oxononadienedioate/2-hydroxy-6-oxononatrienedioate hydrolase (Q13QH4; by sequence model)
- Pseudomonas putida (Arthrobacter siderocapsulatus): mhpC2, 2-hydroxy-6-oxononadienedioate/2-hydroxy-6-oxononatrienedioate hydrolase 2 (Q400K3; by sequence model); mhpC1, 2-hydroxy-6-oxononadienedioate/2-hydroxy-6-oxononatrienedioate hydrolase 1 (Q49KF8; by sequence model)
- Pseudomonas sp: mhpC, 2-hydroxy-6-oxononadienedioate/2-hydroxy-6-oxononatrienedioate hydrolase (Q52532; by sequence model)

Literature: PMID:9098055, PMID:9315862, PMID:6345502, PMID:9603882, PMID:3531186, PMID:15663941
